Taz (Tafazzin, Q9V6G5), Drosophila melanogaster
===============================================

Lipid metabolism enzyme curated in SwissLipids (SLP:000000123). Curated reactions: 13.

1. 1'-[1,2-di-(9Z,12Z-octadecadienoyl)-sn-glycero-3-phospho]-3'-[1-(9Z,12Z-octadecadienoyl)-sn-glycero-3-phospho]-glycerol + 1-hexadecanoyl-2-(9Z,12Z-octadecadienoyl)-sn-glycero-3-phosphocholine => 1',3'-bis-[1,2-di-(9Z,12Z-octadecadienoyl)-sn-glycero-3-phospho]-glycerol + 1-hexadecanoyl-sn-glycero-3-phosphocholine (RHEA:43797)
2. 1-hexadecanoyl-2-(9Z,12Z-octadecadienoyl)-sn-glycero-3-phosphocholine + 1'-[1,2-di-(9Z,12Z-octadecadienoyl)-sn-glycero-3-phospho]-3'-[2-(9Z,12Z-octadecadienoyl)-sn-glycero-3-phospho]-glycerol => 1-hexadecanoyl-sn-glycero-3-phosphocholine + 1',3'-bis-[1,2-di-(9Z,12Z-octadecadienoyl)-sn-glycero-3-phospho]-glycerol (RHEA:43801)
3. 1-hexadecanoyl-sn-glycero-3-phosphocholine + 1,2-di-(9Z-hexadecenoyl)-sn-glycero-3-phosphocholine => 1-(9Z-hexadecenoyl)-sn-glycero-3-phosphocholine + 1-hexadecanoyl-2-(9Z-hexadecenoyl)-sn-glycero-3-phosphocholine (RHEA:43809)
4. 1-hexadecanoyl-sn-glycero-3-phosphocholine + 1,2-dioctadecanoyl-sn-glycero-3-phosphocholine => 1-hexadecanoyl-2-octadecanoyl-sn-glycero-3-phosphocholine + 1-octadecanoyl-sn-glycero-3-phosphocholine (RHEA:43813)
5. 1-hexadecanoyl-sn-glycero-3-phosphocholine + 1,2-di-(9Z-octadecenoyl)-sn-glycero-3-phosphocholine => 1-(9Z-octadecenoyl)-sn-glycero-3-phosphocholine + 1-hexadecanoyl-2-(9Z-octadecenoyl)-sn-glycero-3-phosphocholine (RHEA:43817)
6. 1-hexadecanoyl-sn-glycero-3-phosphocholine + 1-hexadecanoyl-2-(9Z,12Z-octadecadienoyl)-sn-glycero-3-phosphoethanolamine => 1-hexadecanoyl-sn-glycero-3-phosphoethanolamine + 1-hexadecanoyl-2-(9Z,12Z-octadecadienoyl)-sn-glycero-3-phosphocholine (RHEA:43821)
7. 1-hexadecanoyl-2-(9Z,12Z-octadecadienoyl)-sn-glycero-3-phosphate + 1-hexadecanoyl-sn-glycero-3-phosphocholine => 1-hexadecanoyl-2-(9Z,12Z-octadecadienoyl)-sn-glycero-3-phosphocholine + 1-hexadecanoyl-sn-glycero-3-phosphate (RHEA:43825)
8. 1-hexadecanoyl-sn-glycero-3-phosphocholine + 1-hexadecanoyl-2-(9Z,12Z-octadecadienoyl)-sn-glycero-3-phospho-(1'-sn-glycerol) => 1-hexadecanoyl-2-(9Z,12Z-octadecadienoyl)-sn-glycero-3-phosphocholine + 1-hexadecanoyl-sn-glycero-3-phospho-(1'-sn-glycerol) (RHEA:43829)
9. 1-hexadecanoyl-2-(9Z,12Z-octadecadienoyl)-sn-glycero-3-phosphocholine + 1'-[1,2-di-(9Z,12Z-octadecadienoyl)-sn-glycero-3-phospho]-3'-[1-(9Z,12Z-octadecadienoyl)-sn-glycero-3-phospho]-glycerol <= 1-hexadecanoyl-sn-glycero-3-phosphocholine + 1',3'-bis-[1,2-di-(9Z,12Z-octadecadienoyl)-sn-glycero-3-phospho]-glycerol (RHEA:43798)
10. 1'-[1,2-di-(9Z,12Z-octadecadienoyl)-sn-glycero-3-phospho]-3'-[2-(9Z,12Z-octadecadienoyl)-sn-glycero-3-phospho]-glycerol + 1-hexadecanoyl-2-(9Z,12Z-octadecadienoyl)-sn-glycero-3-phosphocholine <= 1',3'-bis-[1,2-di-(9Z,12Z-octadecadienoyl)-sn-glycero-3-phospho]-glycerol + 1-hexadecanoyl-sn-glycero-3-phosphocholine (RHEA:43802)
11. 1-hexadecanoyl-2-(9Z,12Z-octadecadienoyl)-sn-glycero-3-phosphoethanolamine + 1-hexadecanoyl-sn-glycero-3-phosphocholine <= 1-hexadecanoyl-2-(9Z,12Z-octadecadienoyl)-sn-glycero-3-phosphocholine + 1-hexadecanoyl-sn-glycero-3-phosphoethanolamine (RHEA:43822)
12. 1-(9Z-octadecenoyl)-sn-glycero-3-phosphate + 1-hexadecanoyl-2-(9Z,12Z-octadecadienoyl)-sn-glycero-3-phosphocholine => 1-(9Z)-octadecenoyl-2-(9Z,12Z)-octadecadienoyl-sn-glycero-3-phosphate + 1-hexadecanoyl-sn-glycero-3-phosphocholine (RHEA:65037)
13. 1-hexadecanoyl-2-(9Z,12Z-octadecadienoyl)-sn-glycero-3-phosphoethanolamine + a tri-(9Z,12Z-octadecadienoyl)-monolysocardiolipin => 1ʼ,3ʼ-bis-[1,2-di-(9Z,12Z-octadecadienoyl)-sn-glycero-3-phospho]-glycerol + 1-hexadecanoyl-sn-glycero-3-phosphoethanolamine (RHEA:65041)